Curated chemical-gene interactions, Comparative Toxicogenomics Database
Organism: Rattus norvegicus

The compound results in decreased expression of protein:
- Ern1 (PMID 32740777)

Interactions in context:
- the compound inhibits the reaction [Tunicamycin results in increased expression of ERN1 protein] (PMID 32740777)

Compound: KIRA6 (MeSH C000709187)
